Organism: Homo sapiens

Regulation collected from pathway and interaction resources:
1. ATM (Serine-protein kinase ATM) acts on [this gene product] [SPIKE; PMID 17525332]
2. Binding partners, no direction known: DLST [HPRD, SPIKE; PMID 16169070]; NSF [HINT, SPIKE; PMID 20562859, 35271311]; PPBP [HPRD, SPIKE; PMID 16169070]; STX5 [HINT, HPRD; PMID 33961781, 35271311, 12506202, 14565970]; UVRAG [SPIKE; PMID 20562859]

Intercellular roles and location: intracellular

Target: SCFD1
Identifier: Q8WVM8
Protein name: Sec1 family domain-containing protein 1